HCRTR1 (hypocretin receptor 1)
Homo sapiens, PhosphoSitePlus regulatory sites

Protein type: GPCR, family 1; Membrane protein, integral; Membrane protein, multi-pass; Receptor, GPCR
UniProt: O43613

Modified sites with a known effect (3):
- Y83 phosphorylation: HMRTVTNyFIVNLSL | domain 7tm_1; TM | function: molecular association, regulation | process: apoptosis, altered | protein binding: SHP-2 (induced) | PMID 19661287
- S262 phosphorylation: VRNWKRPsDQLGDLE | domain 7tm_1 | function: receptor internalization, induced; molecular association, regulation | process: endocytosis, induced | protein binding: GRK2 (induced); AP-2 alpha (induced) | PMID 32827691
- Y358 phosphorylation: SAANPIIyNFLSGKF | domain 7tm_1; TM | process: apoptosis, induced | note: apoptosis is inhibited in cells transfected with dnSHP-2 cDNA or treated with PAO | PMID 18198212
